Relations of Homo sapiens GTF2F1 in PhosphoSitePlus, through Pathway Commons

GTF2F1 controls phosphorylation of RARG [PMID 10748061, 28125680].